Candidate Homo sapiens genes, from OCR of the figure and alias matching: PINK1, PRKN, SNCA, LRRK2, GDNF, LAG3
Candidate Mus musculus genes, from OCR of the figure and alias matching: Pink1, Prkn, Snca, ba, Lrrk2, Gdnf, Lag3

Caption: Numerous potential therapies for Parkinson disease (PD) are at various stages of preclinical and clinical testing. These agents target many aspects of PD pathogenesis. Therapies in bold are at advanced stages of testing. Several basic pathophysiological pathways are depicted, including those that lead to Lewy bodies, and those involving inflammatory factors, mitochondrial dysfunction and oxidative stress. A synapse to the right illustrates the potential spread of pathological α-synuclein to nearby cells. Bars indicate either inhibition or decrease and arrows indicate activation or increase. Arrows are also used for a sequence of events in a pathway. The exclamation marks inside the mitochondrion represent a dysfunctional mitochondrion. AKT, protein kinase B; β2-AR, β2-adrenergic receptor; DJ1, protein deglycase DJ1; DRP1, dynamin-1-like protein; ER, endoplasmic reticulum; GBA, glucocerebrosidase; GDNF, glial cell-derived neurotrophic factor; LAG3, lymphocyte-activation gene 3; LRRK2, leucine- rich repeat kinase 2; Mdivi-1, mitochondrial division inhibitor 1; MIRO, mitochondrial Rho GTPase 1; MitoQ, mitoquinone; PINK1, PTEN-induced kinase 1; PPARγ, peroxisome proliferator-activated receptor-γ; siRNA, small interfering RNA.
Paper: Emerging therapies in Parkinson disease — repurposed drugs and new approaches. Ahmad Elkouzi, et al. Nat Rev Neurol. ;15(4):204-223. PMC7758837, F1
Pathway figure: Emerging therapies in Parkinson disease — repurposed drugs and new approaches
